α-linolenate biosynthesis II (cyanobacteria)

Organisms with evidence: Synechocystis sp. PCC 6803
Source: MetaCyc

Identifier: PWY-7598
Synonyms: α-linolenate biosynthesis II (cyanobacteria)
Pathway class: α-Linolenate Biosynthesis
Expected taxonomic range: Cyanobacteriota

Reaction steps:
1. a 1-linoleoyl 2-acyl-sn-glycerol 3-phosphate + oxygen + 2 reduced ferredoxin [iron-sulfur] cluster + 2 H+ => a 1-α-linolenoyl 2-acyl-sn-glycerol 3-phosphate + 2 H2O + 2 oxidized ferredoxin [iron-sulfur] cluster (EC 1.14.19.36; RXN-16071)
   enzyme: linoleoyl-lipid 15-desaturase [Synechocystis sp. PCC 6803], encoded by desB (sll1441)

Genes (1): desB
